ARL6IP4 (Homo sapiens): relations recorded in Comparative Toxicogenomics Database
Pathway Commons computed the links between genes from records about chemicals. Many just mean that two genes share a chemical or a treatment in the cited papers.

ARL6IP4 has its expression controlled by INS [PMID 28628672].
ARL6IP4 has its state changed by OGA.
ARL6IP4 is affected by 3-isobutyl-1-methyl-7H-xanthine [PMID 28628672]; FR900359 [PMID 37730182]; Licochalcone B [PMID 33647349]; Selenium [PMID 19244175]; Vitamin E [PMID 19244175]; acrolein [PMID 32699268]; alpha-pinene [PMID 32699268]; atrazine [PMID 22378314, 25929836]; benzo[a]pyrene [PMID 27901495]; benzo[a]pyrene diol epoxide I [PMID 19150397]; bisphenol F [PMID 28628672]; caffeine [PMID 35688186]; cobalt dichloride [PMID 19320972]; copper(II) sulfate [PMID 19549813]; cyclosporin A [PMID 25562108]; dexamethasone [PMID 28628672]; disodium selenite [PMID 18175754]; enzyme inhibitor [PMID 23301498]; hexadecanoic acid [PMID 28073184]; indometacin [PMID 28628672]; ivermectin [PMID 32959892]; ozone [PMID 32699268, 35430440]; paracetamol [PMID 22230336]; ribonucleotide; sodium arsenite [PMID 34032870].
ARL6IP4 is affected by valproic acid [PMID 29154799]; volatile organic compound [PMID 32699268].